Organisms with evidence: Tetraselmis, Ulva intestinalis, Ulva lactuca
Source: PlantCyc 17.0

Reactions in order:
1. L-methionine + a 2-oxo carboxylate <=> 4-(methylsulfanyl)-2-oxobutanoate + a proteinogenic amino acid (EC 2.6.1.88)
   enzyme: methionine-oxo-acid transaminase [Arabidopsis thaliana], encoded by AT3G19710; evidence: PMID 17056707. Note: In vitro assay of the recombinant protein indicated the highest enzyme activities are towards methione and 2-oxo-4-methylthiobutyrate. The enzyem also has considerable activities towards homomethione and 2-oxo-5-methylthiopentanoate. Enzyme assay and mutant phenotype results strongly implicate the enzyme is involved in the transamination reactions of methionine chain elongation, which ultimately leads to glucosinolate biosynthesis. The knock-out mutant plants contained about 50% of methionine-derived glucosinolates. It indicates there must be a second transaminase in the chain elongation pathway in Arabidopsis.
2. 4-(methylsulfanyl)-2-oxobutanoate + NADPH + H+ => (2R)-2-hydroxy-4-(methylsulfanyl)butanoate + NADP+ (EC 1.1.1)
   no enzyme is linked to this step in the database
3. (2R)-2-hydroxy-4-(methylsulfanyl)butanoate + S-adenosyl-L-methionine => (2R)-4-(dimethylsulfaniumyl)-2-hydroxybutanoate + S-adenosyl-L-homocysteine (EC 2.1.1.373)
   no enzyme is linked to this step in the database
4. (2R)-4-(dimethylsulfaniumyl)-2-hydroxybutanoate + H2O + an oxidized electron carrier => dimethylsulfoniopropanoate + CO2 + a reduced two electron carrier (EC 1.17.99)
   no enzyme is linked to this step in the database

Genes (1): AT3G19710

The pathway described above is: dimethylsulfoniopropanoate biosynthesis III (algae and phytoplankton)

Identifier: PWY-6053
Pathway class: Dimethylsulfoniopropanoate Biosynthesis
Expected taxonomic range: Haptophyta; Stramenopiles; Rhodophyta; Chlorophyta
References: PMID 9202120, 15181109, 17068264, 12450799

Summary:
General Background Dimethylsulfoniopropionate (DMSP) is an osmolyte of many marine algae and certain plants [PMID 15181109]. In marine phytoplankton DMSP is also used as a predator deterrent and an antioxidant [PMID 17068264]. Biological degradation of DMSP is the main source for dimethyl sulfide (DMS) in the marine environment [PMID 12450799] (see dimethylsulfoniopropionate degradation I (cleavage)). The degradation of DMSP to DMS and subsequent exchange of DMS across the ocean-atmosphere boundary is the main natural source of sulfur to the atmosphere. The flux of DMS from the ocean to the atmosphere is estimated at about 1.5 x 10(13) g of sulfur annually. Once in the atmosphere, DMS plays a major part in cloud formation and potentially in climate regulation. About This Pathway Initial studies performed with the green macroalga Ulva lactuca showed that L-methionine was the source of the sulfur atom and both methyl groups in DMSP, and that the α carbon of methionine was the source of the carboxyl group. However, the exact sequence of reactions was not determined until much later, when the pathway for DMSP biosynthesis in the related alga Ulva intestinalis was confirmed by in vivo isotope labelling [PMID 9202120]. Starting from methionine, the pathway includes transamination, reduction, and S-methylation (in this order) producing the novel sulfonium compound dimethylsulfonio-2-hydroxybutyrate, which is oxidatively decarboxylated to DMSP. The pathway intermediates were found in several other species, including the prymnesiophyte Emiliania huxleyi, the diatom Melosira nummuloides, and a species of Tetraselmis, a prasinophyte [PMID 9202120]. As of 2008, none of the enzymes that participate in this pathway has been characterized.
